Peptidoglycan biosynthesis in Synechococcus elongatus (strain ATCC 33912 / PCC 7942 / FACHB-805) (Anacystis nidulans R2)

Class: Cell wall biogenesis

Member: D-alanine--D-alanine ligase, gene ddl (Synpcc7942_2375), UniProt Q31KL4, EC 6.3.2.4
  2 D-alanine + ATP = D-alanyl-D-alanine + ADP + phosphate + H(+) [RHEA:11224]
  Cofactors: Mg(2+), Mn(2+)
  Location: Cytoplasm
  Evidence for the pathway: by sequence model
Member: Phospho-N-acetylmuramoyl-pentapeptide-transferase, gene mraY (Synpcc7942_0152), UniProt Q31RY5, EC 2.7.8.13
  UDP-N-acetyl-alpha-D-muramoyl-L-alanyl-gamma-D-glutamyl-meso-2,6-diaminopimeloyl-D-alanyl-D-alanine + di-trans,octa-cis-undecaprenyl phosphate = di-trans,octa-cis-undecaprenyl diphospho-N-acetyl-alpha-D-muramoyl-L-alanyl-D-glutamyl-meso-2,6-diaminopimeloyl-D-alanyl-D-alanine + UMP [RHEA:28386]
  Cofactors: Mg(2+)
  Location: Cell inner membrane; Multi-pass membrane protein
  Function: Catalyzes the initial step of the lipid cycle reactions in the biosynthesis of the cell wall peptidoglycan: transfers peptidoglycan precursor phospho-MurNAc-pentapeptide from UDP-MurNAc-pentapeptide onto the lipid carrier undecaprenyl phosphate, yielding undecaprenyl-pyrophosphoryl-MurNAc-pentapeptide, known as lipid I.
  Evidence for the pathway: by sequence model
Member: UDP-N-acetylenolpyruvoylglucosamine reductase, gene murB (Synpcc7942_1740), UniProt P95837, EC 1.3.1.98
  UDP-N-acetyl-alpha-D-muramate + NADP(+) = UDP-N-acetyl-3-O-(1-carboxyvinyl)-alpha-D-glucosamine + NADPH + H(+) [RHEA:12248]
  Cofactors: FAD
  Location: Cytoplasm
  Function: Cell wall formation.
Member: UDP-N-acetylmuramate--L-alanine ligase, gene murC (Synpcc7942_1741), UniProt P95836, EC 6.3.2.8
  UDP-N-acetyl-alpha-D-muramate + L-alanine + ATP = UDP-N-acetyl-alpha-D-muramoyl-L-alanine + ADP + phosphate + H(+) [RHEA:23372]
  Location: Cytoplasm
Member: UDP-N-acetylmuramoylalanine--D-glutamate ligase, gene murD (Synpcc7942_1667), UniProt Q31MM2, EC 6.3.2.9
  UDP-N-acetyl-alpha-D-muramoyl-L-alanine + D-glutamate + ATP = UDP-N-acetyl-alpha-D-muramoyl-L-alanyl-D-glutamate + ADP + phosphate + H(+) [RHEA:16429]
  Location: Cytoplasm
  Evidence for the pathway: by sequence model
Member: UDP-N-acetylmuramoyl-L-alanyl-D-glutamate--2,6-diaminopimelate ligase, gene murE (Synpcc7942_1484), UniProt Q31N55, EC 6.3.2.13
  UDP-N-acetyl-alpha-D-muramoyl-L-alanyl-D-glutamate + meso-2,6-diaminopimelate + ATP = UDP-N-acetyl-alpha-D-muramoyl-L-alanyl-gamma-D-glutamyl-meso-2,6-diaminopimelate + ADP + phosphate + H(+) [RHEA:23676]
  Cofactors: Mg(2+)
  Location: Cytoplasm
  Function: Catalyzes the addition of meso-diaminopimelic acid to the nucleotide precursor UDP-N-acetylmuramoyl-L-alanyl-D-glutamate (UMAG) in the biosynthesis of bacterial cell-wall peptidoglycan.
  Evidence for the pathway: by sequence model
Member: UDP-N-acetylglucosamine--N-acetylmuramyl-(pentapeptide) pyrophosphoryl-undecaprenol N-acetylglucosamine transferase, gene murG (Synpcc7942_2312), UniProt Q31KS7, EC 2.4.1.227
  di-trans,octa-cis-undecaprenyl diphospho-N-acetyl-alpha-D-muramoyl-L-alanyl-D-glutamyl-meso-2,6-diaminopimeloyl-D-alanyl-D-alanine + UDP-N-acetyl-alpha-D-glucosamine = di-trans,octa-cis-undecaprenyl diphospho-[N-acetyl-alpha-D-glucosaminyl-(1->4)]-N-acetyl-alpha-D-muramoyl-L-alanyl-D-glutamyl-meso-2,6-diaminopimeloyl-D-alanyl-D-alanine + UDP + H(+) [RHEA:31227]
  Location: Cell inner membrane; Peripheral membrane protein; Cytoplasmic side
  Function: Cell wall formation. Catalyzes the transfer of a GlcNAc subunit on undecaprenyl-pyrophosphoryl-MurNAc-pentapeptide (lipid intermediate I) to form undecaprenyl-pyrophosphoryl-MurNAc-(pentapeptide)GlcNAc (lipid intermediate II).
  Evidence for the pathway: by sequence model
